Caption: Pathway from Pristanic Acid to Pristanoyl-CoA then to producing H2O2.
Paper: Detection of Alpha-Methylacyl-CoA Racemase (AMACR), a Biomarker of Prostate Cancer, in Patient Blood Samples Using a Nanoparticle Electrochemical Biosensor. Po-Yuan Lin, et al. Biosensors (Basel). 2012 Dec;2(4):377-387. PMC4263563, F1
Pathway figure: Pathway from Pristanic Acid to Pristanoyl-CoA then to producing H2O2
